Curated chemical-gene interactions, Comparative Toxicogenomics Database
Organism: Rattus norvegicus

The compound results in decreased expression of mRNA:
- Camk2a, Slc30a1 (PMID 19059322)

The compound results in increased expression of protein:
- Plppr4 (PMID 20167268)

The compound affects the expression of mRNA:
- Slc30a3 (PMID 20167268)

Interactions in context:
- the compound results in decreased activity of [GABRA1 protein binds to GABRB1 protein binds to GABRG2 protein] (PMID 11090101)

Compound: Flurothyl (MeSH D005481)
